Pathway figure: Functions of the OTU family in macrophage cells
Paper: Targeting the OTU family: a core therapeutic strategy for reshaping the immunosuppressive microenvironment and reversing drug resistance in HCC by coordinating the autophagy-ferroptosis balance. Pengcheng Zhao, et al. Cell Death Discov. 2026;12(NA). PMC13287590, F2
Automatic matches of the figure's words to Homo sapiens gene names (unchecked): OTULIN, ATG13, OTUD1, BCL10, CARD9, MALT1, OTUD5

Caption: This schematic illustrates the molecular mechanisms by which deubiquitinating enzymes (OTULIN, OTUD1, OTUD5) specifically regulate the ubiquitination of distinct proteins, thereby influencing macrophage polarization towards the pro-inflammatory M1 phenotype or the anti-inflammatory/reparative M2 phenotype. On the left, within the M1-type macrophage, OTULIN inhibits inflammasome activation by deubiquitinating NLRP3, while OTUD1 negatively regulates the CARD9-BCL10-MALT1 signalosome by cleaving K33-linked polyubiquitin chains (K33ub), consequently suppressing the NF-κB pathway; together, these actions restrict M1 polarization and the pro-inflammatory response. On the right, within the M2-type macrophage, OTUD5 stabilizes CARD9 via deubiquitination, thereby activating the NF-κB pathway and promoting the expression of anti-inflammatory factors such as IL-10 and TGF-β; simultaneously, the YAP signaling pathway is activated to foster M2 polarization. Furthermore, OTUD1 influences the autophagy process by regulating the deubiquitination of ATG13, and OTUD5 is also involved in modulating the YAP signaling pathway. This diagram reveals the core role of the deubiquitinating enzyme network as precise “molecular switches” that control the stability of key signaling molecules, central to orchestrating immune responses in macrophages
